Reaction: 2 H(+) + Myosin light chain + phosphate = [Pyruvate kinase] phosphate + H2O
Mass and charge balanced.
Compounds:
- H(+) (MNXM1; mnx:PROTON), H, charge 1, SMILES [H+]
- Myosin light chain (MNXM96087; keggC:C01003), C4H6N2O3*2, charge 0, SMILES [*]NC(=O)[C@H](CO)NC([*])=O
- phosphate (MNXM9; chebi:43474), HO4P, charge -2, SMILES [H]OP(=O)([O-])[O-]
- [Pyruvate kinase] phosphate (MNXM93070; keggC:C03808), C4H7N2O6P*2, charge 0, SMILES [*]NC(=O)[C@H](COP(=O)(O)O)NC([*])=O
- H2O (WATER; mnx:WATER), H2O, charge 0, SMILES [H]O[H]

The same reaction in each source database:
- ModelSEED: H2O + [Pyruvate kinase] phosphate = Phosphate + Myosin light chain

Names: [pyruvate dehydrogenase (acetyl-transferring)]-phosphatase; [acetyl-CoA carboxylase]-phosphatase
EC numbers: 3.1.3.43 ([pyruvate dehydrogenase (acetyl-transferring)]-phosphatase); 3.1.3.44 ([acetyl-CoA carboxylase]-phosphatase)
Source identifiers: ModelSEED rxn43140
MetaNetX MNXR184987
